Organism: Homo sapiens
Source: CancerGeneCensus, chr band

Members (5):
- ARNT, MLLT11, S100A7, SETDB1, TPM3

Category: 1q21.3